# DAGLA (diacylglycerol lipase alpha)

Organism: Homo sapiens
Source: PhosphoSitePlus regulatory sites

Modified sites with a known effect (2):
- S782 phosphorylation: APLATMEsLSDTESL | function: enzymatic activity, inhibited | PMID 23502535
- S808 phosphorylation: RSIRGSPsLHAVLER | function: enzymatic activity, inhibited | PMID 23502535

Protein type: EC 3.1.1.-; Hydrolase; Membrane protein, integral; Membrane protein, multi-pass
UniProt: Q9Y4D2
